D-Ribulose 1,5-bisphosphate
KEGG compound C01182

## Properties
  Formula: C5H12O11P2
  Exact mass: 309.9855
  Mol weight: 310.09

## Reactions
  D-Ribulose 1,5-bisphosphate + CO2 + H2O <=> 2 3-Phospho-D-glycerate (R00024, EC 4.1.1.39)
  ATP + D-Ribulose 5-phosphate <=> ADP + D-Ribulose 1,5-bisphosphate (R01523, EC 2.7.1.19)
  D-Ribulose 1,5-bisphosphate + Oxygen <=> 3-Phospho-D-glycerate + 2-Phosphoglycolate (R03140, EC 4.1.1.39)
  D-Ribose 1,5-bisphosphate <=> D-Ribulose 1,5-bisphosphate (R10555, EC 5.3.1.29)
  D-Ribulose 1,5-bisphosphate + H2O <=> D-Ribulose 1-phosphate + Orthophosphate (R13090, EC 3.1.3.109)

## Pathways
  Pentose phosphate pathway (map00030)
  Glyoxylate and dicarboxylate metabolism (map00630)
  Carbon fixation in photosynthetic organisms (map00710)
  Metabolic pathways (map01100)
  Biosynthesis of secondary metabolites (map01110)
  Microbial metabolism in diverse environments (map01120)
  Carbon metabolism (map01200)

## Modules
  Reductive pentose phosphate cycle (Calvin cycle) (M00165)
  Photorespiration (M00532)
  Pentose bisphosphate pathway (nucleoside degradation), archaea, nucleoside/NMP => 3-PGA/glycerone phosphate (M00968)

## Cross-references
  CAS: 24218-00-6
  PubChem: 4409
  ChEBI: 16710
  KNApSAcK: C00007293
  PDB-CCD: RUB[PDBj]
  NIKKAJI: J531.240J
